# S-ureidoglycine aminohydrolase (conserved protein, ylbA, UniProt P75713)

Organism: Escherichia coli K-12
EC: 3.5.3.26

## Reactions catalysed
S-ureidoglycine + Water => Ammonium + (S)-Ureidoglycolic acid